Type: complex
Organism: Homo sapiens

Curated causal relations that act on it:
1. SLC30A1 (Proton-coupled zinc antiporter SLC30A1) is a component of [this complex].
  Evidence (PMID 29048339; Homo sapiens): ZNT transporters function as zinc/proton exchangers [19,20], and can form homodimers or heterodimers. This review outlines the functions of ZNT and ZIP transporters in the regulation and function of secretory pathways, in particular, the early secretory pathway, focusing on several recent aspects of the molecular processes underlying the ER stress response, as well as the activation of zinc-requiring ectoenzymes. Zinc transporters also play important roles in secretory granules/vesicles that contain high amounts of zinc, such as insulin granules, synaptic vesicles, and secretory vesicles involved in milk secretion
2. SLC30A3 (Probable proton-coupled zinc antiporter SLC30A3) is a component of [this complex].
  Evidence (PMID 29048339; Homo sapiens): ZNT transporters function as zinc/proton exchangers [19,20], and can form homodimers or heterodimers. This review outlines the functions of ZNT and ZIP transporters in the regulation and function of secretory pathways, in particular, the early secretory pathway, focusing on several recent aspects of the molecular processes underlying the ER stress response, as well as the activation of zinc-requiring ectoenzymes. Zinc transporters also play important roles in secretory granules/vesicles that contain high amounts of zinc, such as insulin granules, synaptic vesicles, and secretory vesicles involved in milk secretion

Regulated entity: ZNT1-ZNT3 proton-coupled zinc antiporter complex
Identifier: SIGNOR-C685
Members: SLC30A3, SLC30A1